leucopelargonidin and leucocyanidin biosynthesis

Source: MetaCyc pathway diagram

Identifier: PWY1F-823

Processes:
1. O2 + NADPH + (+)-dihydrokaempferol => NADP+ + H2O + (+)-taxifolin
   catalysed by: flavonoid 3'-hydroxylase; TT7; flavonoid 3',5'-hydroxylase
2. (2S)-eriodictyol + O2 + 2-oxoglutarate => succinate + CO2 + (+)-taxifolin
   catalysed by: FHT; flavanone 3β-hydroxylase; TT6; flavanone 3β-hydroxylase (inhibited by diethyldithiocarbamate, potassium cyanide, EDTA)
3. 2 H+ + NADPH + (+)-taxifolin => NADP+ + (2R,3S,4S)-leucocyanidin
   catalysed by: dihydroflavonol-4-reductase (needs or is activated by 2-cis-abscisate, ethene); dihydroflavonol-4-reductase; dihydroflavonol-4-reductase (needs or is activated by ethene)
4. H+ + NADPH + (+)-dihydrokaempferol => (2R,3S,4S)-leucopelargonidin + NADP+
   catalysed by: dihydroflavonol-4-reductase (needs or is activated by salicylate, 2-cis-abscisate)
